Pathway figure: Proposed reactions of PqqB
Paper: Discovery of Hydroxylase Activity for PqqB Provides a Missing Link in the Pyrroloquinoline Quinone Biosynthetic Pathway. Eric M. Koehn, et al. J Am Chem Soc. ;141(10):4398-4405. PMC6944208, F7

Caption: a) A proposed mechanism for the PqqB reaction with the Glu-Tyr diamino acid. b) Our postulated mechanism for the PqqB-catalyzed hydroxylation of Cys-DOPA. The X-ray structure of the Zn2+-PqqB-Cys-DOPA complex (), in which Asp is either on or off metal, is compatible with the illustrated mobility of the Asp ligand within intermediate (2). An alternative mechanism is presented for consideration in .
